Candidate Homo sapiens genes, from OCR of the figure and alias matching: NOX1, CXCL8, NFKB1, LTB4R2

Caption: BLT2-induced IL-8 up-regulation leads to enhanced invasiveness of breast cancer cells. The activation of the BLT2 pathway induced Nox1-dependent ROS generation. Then, these ROS may contribute to NF-κB activation, which lead to IL-8-dependent invasiveness.
Paper: BLT2 Up-Regulates Interleukin-8 Production and Promotes the Invasiveness of Breast Cancer Cells. Hyunju Kim, et al. PLoS One. 2012;7(11):e49186. PMC3492316, F8
Pathway figure: BLT2 Up-Regulates Interleukin-8 Production and Promotes the Invasiveness of Breast Cancer Cells
